Pathway figure: Pathway Based Analysis of Genes and Interactions Influencing Porcine Testis Samples from Boars with Divergent Androstenone Content in Back Fat
Paper: Pathway Based Analysis of Genes and Interactions Influencing Porcine Testis Samples from Boars with Divergent Androstenone Content in Back Fat. Sudeep Sahadevan, et al. PLoS One. 2014;9(3):e91077. PMC3948775, F2
Automatic matches of the figure's words to Homo sapiens gene names (unchecked): SULT2B1, HSD17B7, CYP17A1, CYP7B1, HSD17B1, STS, HSD3B1, HSD17B12, CYP21A2, HSD17B3, COMT, HSD11B2, HSD17B8

Caption: Legend: nodes – genes, edges – interactions with significant z-scores. Edge legend: Grey edges: Non significant interactions, part of KEGG network data. Red solid edges: interactions positive and significant in HA samples, negative in LA samples. Red dashed edges: interactions positive and significant in HA samples, positive in LA samples. Orange solid edges: interactions positive in HA samples, negative and significant in LA samples. Orange dashed edges: interactions negative in HA samples, negative and significant in LA samples. Dark green solid edges: interactions positive and significant in LA samples, negative in HA samples. Dark green dashed edges: interactions positive and significant in LA samples, positive in HA samples. Light green solid edges: interactions positive in LA samples, negative and significant in HA samples. Light green dashed edges: interactions negative in LA samples, negative and significant in HA samples.
